# CSD
Organism: Homo sapiens
Source: Lambert2018, binding domain

Members (8):
- CARHSP1, CSDC2, CSDE1, LIN28A, LIN28B, YBX1, YBX2, YBX3